DPF2: innate immunity interactions
Curated in InnateDB. Organism: Homo sapiens.

BMI1 physically associates with DPF2 (physical association). coimmunoprecipitation, epithelial cell, prostate gland, PMID 24457600